MNXR102330: Aminophospholipid translocase (pail1819Z160), extracellular

Reaction: 1-Phosphatidyl-D-myo-inositol (1-(9Z)-octadecenoyl,2-hexadecanoyl, 18:1(9Z)/16:0) (MNXM146484) [side 1] + H(+) (MNXM1) [side 2] + ADP (MNXM40333) [side 2] + phosphate (MNXM9) [side 2] = 1-Phosphatidyl-D-myo-inositol (1-(9Z)-octadecenoyl,2-hexadecanoyl, 18:1(9Z)/16:0) (MNXM146484) [side 2] + ATP (MNXM3) [side 2] + H2O (WATER) [side 2]
Mass and charge balanced. Transport between compartments.
Compounds:
- 1-Phosphatidyl-D-myo-inositol (1-(9Z)-octadecenoyl,2-hexadecanoyl, 18:1(9Z)/16:0) (MNXM146484; biggM:pail1819Z160)
- H(+) (MNXM1; mnx:PROTON), H, charge 1, SMILES [H+]
- ADP (MNXM40333; chebi:456216), C10H12N5O10P2, charge -3, SMILES NC1=NC=NC2=C1N=CN2[C@@H]1O[C@H](COP(=O)([O-])OP(=O)([O-])[O-])[C@@H](O)[C@H]1O
- phosphate (MNXM9; chebi:43474), HO4P, charge -2, SMILES [H]OP(=O)([O-])[O-]
- ATP (MNXM3; chebi:30616), C10H12N5O13P3, charge -4, SMILES NC1=NC=NC2=C1N=CN2[C@@H]1O[C@H](COP(=O)([O-])OP(=O)([O-])OP(=O)([O-])[O-])[C@@H](O)[C@H]1O
- H2O (WATER; mnx:WATER), H2O, charge 0, SMILES [H]O[H]

The same reaction in each source database:
- BiGG PAIL1819Z160t (Aminophospholipid translocase (pail1819Z160), extracellular): ADP C10H12N5O10P2 [cytosol] + H+ [cytosol] + Phosphate [cytosol] + 1-Phosphatidyl-D-myo-inositol (1-(9Z)-octadecenoyl,2-hexadecanoyl, 18:1(9Z)/16:0) [extracellular] = ATP C10H12N5O13P3 [cytosol] + H2O H2O [cytosol] + 1-Phosphatidyl-D-myo-inositol (1-(9Z)-octadecenoyl,2-hexadecanoyl, 18:1(9Z)/16:0) [cytosol]
- ModelSEED rxn34428 (Aminophospholipid translocase (pail1819Z160), extracellular; Aminophospholipid translocase (pail1819Z160); R_PAIL1819Z160t): H2O [inside] + ATP [inside] + 1-Phosphatidyl-D-myo-inositol (1-(9Z)-octadecenoyl,2-hexadecanoyl, 18:1(9Z)/16:0) [inside] = ADP [inside] + Phosphate [inside] + H+ [inside] + 1-Phosphatidyl-D-myo-inositol (1-(9Z)-octadecenoyl,2-hexadecanoyl, 18:1(9Z)/16:0) [outside]
